References for The Ubiquitous Insect Chemoreceptor (UICR or 7TMIC) Family (TC 1.A.151)
============================================================

Himmel, N.J., D. Moi, and R. Benton. (2023). Remote homolog detection places insect chemoreceptors in a cryptic protein superfamily spanning the tree of life. Curr. Biol. 33: 5023-5033.e4.